Relations of Homo sapiens ANKRD20A9P in Comparative Toxicogenomics Database, through Pathway Commons

ANKRD20A9P is affected by N,N-diethyl-m-toluamide [PMID 28991164]; aflatoxin B1 [PMID 21641981, 27153756]; benzo[a]pyrene [PMID 27901495]; cadmium dichloride [PMID 26472689]; fipronil [PMID 28991164]; valproic acid [PMID 29154799].